Relations of Homo sapiens OR52I1 in Comparative Toxicogenomics Database, through Pathway Commons

OR52I1 is affected by 2-palmitoylglycerol [PMID 37199045]; benzo[a]pyrene [PMID 27901495].